Possible Homo sapiens genes, matched automatically to the figure's text: JAK1, STAT3, CCND1, MMP2

Caption: Schematic representation of IL-6/JAK/STAT3 signaling pathway and oleocanthal-mediated inhibition. This schematic represents the IL-6/JAK/STAT3 signaling pathway and highlights the inhibitory role of OC, a natural phenolic compound. The pathway begins with IL-6 binding to its receptor complex (GP-80 and GP-130), leading to the activation of JAK1/2 kinases. This activation phosphorylates STAT3, which then translocates to the nucleus to regulate gene expression. The downstream effects include the promotion of cancer cell progression (Cyclin D1), apoptosis resistance (Bcl-2), and invasion (MMP2)
Paper: Oleocanthal as a Multifunctional Anti-Cancer Agent: Mechanistic Insights, Advanced Delivery Strategies, and Synergies for Precision Oncology. Shirin Jannati, et al. Int J Mol Sci. 2025 Jun;26(12). PMC12193433, F4
Pathway figure: IL-6/JAK/STAT3 signaling pathway and oleocanthal-mediated inhibition
